Relations of Homo sapiens CNNM1 in Comparative Toxicogenomics Database, through Pathway Commons
This database curates links between chemicals and genes. Its gene-to-gene pairs are inferred by rule, often only because both genes are linked to the same chemical, so the cited papers may not show a direct effect.

CNNM1 is affected by (-)-epigallocatechin 3-gallate [PMID 22079256]; 17beta-estradiol [PMID 31614463]; 2,3,7,8-tetrachlorodibenzodioxine [PMID 29704546]; 4,4'-sulfonyldiphenol [PMID 31601247]; CGP 52608 [PMID 28238834]; CH-223191 [PMID 29704546]; FR900359 [PMID 37730182]; N(alpha)-methyl-L-tryptophan [PMID 31054353]; S-(1,2-dichlorovinyl)-L-cysteine [PMID 35811015]; aristolochic acid A [PMID 33212167]; benzo[a]pyrene [PMID 27901495]; butanal [PMID 26079696]; chromium(6+) [PMID 30690063]; dicrotophos [PMID 28302478]; fulvestrant [PMID 31601247]; leflunomide [PMID 28988120]; lipopolysaccharide [PMID 35811015]; nickel sulfate [PMID 22714537]; potassium chromate [PMID 22079256, 22714537]; sodium arsenite [PMID 34032870]; sunitinib [PMID 31533062]; testosterone [PMID 33359661]; triclosan [PMID 30510588]; tris(2-butoxyethyl) phosphate [PMID 29024780]; urethane [PMID 28818685].
CNNM1 is affected by valproic acid [PMID 29154799].
CNNM1 is in a complex with RORA.